One subsystem of Recon3D, a genome-scale metabolic model of Homo sapiens: 1560 reactions (part 2 of 2).

Boundary reactions, extracellular space, both ways: Prgstrn c; Prostaglandin E1; Pentadecanoate C150; Ribitol; 9-cis-retinol; 11-cis-Retinol; Retinoate; Retinoyl glucuronide; Rtotal c; PA6; Sl L c; Sphingosine 1-phosphate; Serotonin; Starch, structure 1 (1,6-{7[1,4-Glc], 4[1,4-Glc]}); Starch, structure 2 (1,6-{2[1,4-Glc], [1,4-Glc]}); D-Tagatose; Tetracosahexaenoic acid, n-3; Tetracosatetraenoic acid n-6; 5,6,7,8-Tetrahydrofolate; Thiamin triphosphate; L-Thyroxine; Timnodonic acid C20:5, n-3; Tolbutamide c; Tststerone c; Thiosulfate; Thromboxane A2; UMP; Urate; UTP; Vaccenic acid; W hydroxy testosterone; 19-Hydroxytestosterone; Cholesterol ester; Cholesterol ester (from FULLR2); 7-alpha,24(S)-Dihydroxycholesterol; Xylitol; Gamma-Tocopherol; Spermine; Spermidine monoaldehyde 2; Spermine dialdehyde; Maltopentaose; Neocasomorphin; Apelin-13; Maltodecaose; Cyanosulfurous Acid Anion; 2',3'-Cyclic UMP; Kinetensin 1-7; Kinetensin 1-8; Neuromedin N (1-4); Kinetensin 4-8; N-acetyl-seryl-aspartyl-lysyl-proline; Lysyl-proline; Hypochlorous acid; Gama-carboxyethyl-hydroxychroman; UDPgalactose; Ceramide (homo sapiens); Galactocerebroside (homo sapiens); Alloxan; 1,2-Diacyl-sn-glycerol (didodecanoyl, n-C12:0); (5Z,9E,14Z)-(8xi,11R,12S)-11,12-epoxy-8-hydroxyicosa-5,9,14-trienoate; 3-hydroxy butyryl carnitine; 3-hydroxydodecanoylcarnitine; 3-hydroxydecanoylcarnitine; 3-hydroxyhexadecanoylcarnitine; 3-Hydroxyoctadecadienoylcarnitine; 3-Hydroxyoctadecanoyl Carnitine; 3-Hydroxy-Octadecenoyl Carnitine; 3-hydroxy-tetradecanoyl carnitine; 3-Hydroxy Tetradecenoyl-7-Carnitine; 3-Hydroxy Trans5,8Tetradecadienoyl Carnitine; Hexadecanedioic Acid Mono-L-Carnitine Ester; Butyryl carnitine; Tiglyl carnitine; (E)-2-methylbut-2-enoyl carnitin; Adipoyl carnitine; 5-Carboxypentanoyl carnitine; Octenoyl Carnitine; Suberyl carnitine; octanedioyl carnitine; Dodecenoyl Carnitine; Lauroyl Carnitine; 13Z)-13-docosenoic acid; Isovaleryl carnitine; Tetradecadienoyl Carnitine; Tetradecenoyl Carnitine; Prostaglandin I2; CDP; DTDP; L-3-Cyanoalanine; ApoA1; Xanthurenic acid; Glycolithocholate; Glycoursodeoxycholate; Sulfochenodeoxycholate; Ursodeoxycholate; Sulfoglycolithocholate(2-); Reverse-triiodthyronine; Thromboxane-b2; Prostaglandin A1(1-); Malonyl CoA; Beta glucan-taurocholic acid complex; Glycylglycine; Gums; Guar gum-deoxyxholic acid complex; Guar gum-glycocholate complex; Pectin-deoxycholic acid complex; Psyllium-taurodeoxycholic acid complex; Taurodeoxycholate; Cysteamine; Dephospho-CoA; FMN; Hypotaurine; 2-Aminoethanesulfinic acid; Hydroxide ion; Ubiquinone-10; N(omega)-(L-Arginino)succinate; Stearoylcarnitine; Hexadecenoyl carnitine; Cholesta-5,7-dien-3beta-ol; Acetyl-Glycine; Acetyl-L-Lysine; N2-Acetyl-L-ornithine; D-Alanyl-D-alanine; 4-Methyl-2-oxopentanoate; 5-Methylthioadenosine; Adipic acid; hexane-1,6-dioic acid; Biliverdin cytosol; 5(S)-HETE; Lipoxin B4(1-); Anandamide; 5,6-EET; 11,12-EET; 9(10)-EpOME; 12(13)-EpOME; 6-oxo-prostaglandin F1alpha; 5-Oxoproline; N-Carbamoyl-L-aspartate; N-acetyl-L-asparagine; Beta-hydroxy-beta-methylbutyrate; 6-trans-leukotriene B4; 15-hydroxy-(8Z,11Z,13E)-eicosatrienoate; 15-deoxy-PGD2; 5,12,20-TriHETE; 14,15-DiHETE; Cortsn r; C12:0-Ethanolamide, Didecanoyl Ethanolamide; Dihomo-Gamma-Linolenoyl Ethanolamide; Docosatetraenoyl Ethanolamide (22:4, Delta 7, 10, 13, 16); Dodecanedioic Acid; N-Formimidoyl-L-glutamate; Heptadecanoyl Thanolamide (C17:0); Hexadecenoyl Ethanolamide, C16:1-Ethanolamide (Delta 9); Homocarnosine; Homocitrulline; Hexanoyl-CoA (n-C6:0CoA).
Boundary reactions, extracellular space, both ways: W-hydroxyl leukotriene B4; 1-Arachidonoyl Glycerol; 1-Oleoylglycerol; 1-Palmitoylglycerol; 1D-myo-Inositol 1-phosphate; N-Acetyl-L-aspartate; N-(omega)-Hydroxyarginine; Oleoyl Ethanolamide; 1-Arachidonoylglycerophosphoinositol; 2-Stearoylglycerophosphocholine; 4-Trimethylammoniobutanoate; Acetyl Isoleucine (Chemspider Id: 9964364); Histidyl-Aspartate; Histidyl-Glutaminyl-Alanine; Histidyl-Lysyl-Lysine; Histidyl-Histidyl-Lysine; Histidyl-Lysyl-Isoleucine; Histidyl-Methionine; Isoleucyl-Asparaginyl-Histidine; Isolecyl-Glutaminyl-Glutamate; Isolecyl-Glycyl-Arginine; Isolecyl-Seryl-Arginine; Isolecyl-Tryptophanyl-Tyrosine; Leucyl-Alanyl-Arginine; Leucyl-Proline; Leucyl-Tryptophanyl-Arginine; Leucyl-Tyrosyl-Tyrosine; Lysyl-Glutamyl-Glutamate; Lysyl-Lysyl-Lysine; Lysyl-Phenylalanyl-Isoleucine; Lysyl-Tyrosyl-Isoleucine; Lysyl-Valyl-Tryptophan; Methionyl-Arginyl-Leucine; 12-Hydroperoxyeicosa-5,8,10,14-tetraenoate; 2 Oxoadipate; 3 4 Hydroxyphenyl lactate; 3-Hydroxypropanoate; 3-(3-Hydroxy-Phenyl)Propionate Hydroxy Derivative Glucuronide; Methionyl-Asparaginyl-Tyrosine; Methionyl-Glycyl-Arginine; Methionyl-Histidyl-Lysine; Methionyl-Methionyl-Isoleucine; Methionyl-Tryptophanyl-Phenylalanine; Phenylalanyl-Glutaminyl-Phenylalanine; Phenylalanyl-Leucine; Phenylalanyl-Lysyl-Alanine; 3-Ureidoisobutyrate; 4 Acetamidobutanoate; 1-Docosahexaenoylglycerophosphocholine; 1-Eicosadienoylglycerophosphocholine (Delta 11,14); 1-Heptadecanoylglycerophosphocholine; Phenylalanyl-Phenylalanine; Phenylalanyl-Phenylalaninyl-Asparagine; Phenylalanyl-Threonyl-Lysine; Phenylalanyl-Tryptophanyl-Leucine; 1-Linoleoylglycerophosphocholine (Delta 9,12); 1-Myristoylglycerophosphocholine; 1-Pentadecanoylglycerophosphocholine, Sn1-Lpc (15:0); 1-Octadeca-Trienoylglycerophosphocholine, Sn1-Lpc (18:3, Delta 9, 12, 15); 1-Octadeca-Trienoylglycerophosphocholine, Sn1-Lpc (18:3, Delta 6, 9, 12); 1-Nonadecanoylglycerophosphocholine, Sn1-Lpc (19:0); 1-Dihomo-Linolenoylglycerophosphocholine (20:3, Delta 8, 11, 14), Lysopc A C20:3; 1-Eicosatetraenoylglycerophosphocholine (Delta 8, 11, 14, 17), Sn1-Lpc (20:4); 1-Docosatetraenoylglycerophosphocholine (Delta 7, 10, 13, 16), Sn1-Lpc (22:4); Phenylalanyl-Tyrosine; Prolyl-Arginyl-Aspartate; Prolyl-Cysteine; Prolyl-Glutamatsyl-Lysine; 1-Docosapentenoylglycerophosphocholine (Delta 7, 10, 13, 16, 19), Sn1-Lpc (22:5)-W3; 1-Docosapentenoylglycerophosphocholine (Delta 4, 7, 10, 13, 16), Sn1-Lpc (22:5)-W6; Lysopc A C28:0; Lysopc A C28:1 (Delta 5); 1-Oleoylglycerophosphocholine (Delta 9); 1-Palmitoleoylglycerophosphocholine (Delta 9); 1-Stearoylglycerophosphocholine; Procollagen 5-hydroxy-L-lysine; 1-Didecanoylglycerophosphoethanolamine (C12:0 Pe); 1-Tridecanoylglycerophosphoethanolamine (C13:0 Pe); 1-Heptadecanoylglycerophosphoethanolamine (C17:0 Pe); 1-Docosatetraenoyglycerophosphoethanolamine (22:4, Delta 7, 10, 13, 16); 1-Dihomo-Linolenoylglycerophosphoethanolamine (20:3, Delta 8, 11, 14); 1-Linoleoylglycerophosphoethanolamine (Delta 9,12); 1-Oleoylglycerophosphoethanolamine (Delta 9); L Saccharopine; Sm (D18:1/16:1), Sphingomyelin; Sm (D18:1/17:0), Sphingomyelin; Sm (D18:1/18:0), Sphingomyelin; Sm (D18:1/20:1), Sphingomyelin; Sm (D18:1/23:0), Sphingomyelin; Sm (D18:0/24:0), Sphingomyelin; Sm (D18:0/25:0), Sphingomyelin; Stearoyl Ethanolamide; C14:0-Ethanolamide, Tetradecanoyl Ethanolamide; N6,N6,N6-Trimethyl-L-lysine; Tridecanoyl Thanolamide (C13:0); Urocanate; 1-Gamma-Linolenoyl-Cholesterol, Cholesterol-Ester (18:3, Delta 6, 9, 12); 1-Timnodnoyl-Cholesterol, Cholesterol-Ester (20:5, Delta 5,8,11,14,17); Cholesteryl Docosahexanoate, Cholesterol-Ester (22:6, Delta 4,7,10,13,16,19); Estriol c; 3-(3-hydroxy-phenyl)propionate; 5-Amino-4-oxopentanoate; D-Arabitol; N-Acetyl-L-glutamate; 11-cis-eicosenoate; Dodecanoate (n-C12:0); (R)-Glycerate; L-Cysteate; Phenylacetic acid; O-Phospho-L-serine; N-Benzoylglycine; L-Normetanephrine; Metanephrine; Maltotetraose; Tetrahydrobiopterin; ADPribose; Prolyl-Leucyl-Arginine; Prolyl-Tryptophanyl-Threonine; Seryl-Arginyl-Alanine; Seryl-Arginyl-Tryptophan; Seryl-Cysteinyl-Arginine; Seryl-Glycyl-Glutamate; Seryl-Phenylalanyl-Lysine; Seryl-Tryptophanyl-Histidine; Threonyl-Arginyl-Tyrosine; Threonyl-Asparaginyl-Tyrosine; Threonyl-Glutaminyl-Glutamate; Threonyl-Histidinyl-Histidine; Threonyl-Isoleucyl-Arginine; Threonyl-Methionyl-Arginine; Tryptophanyl-Alanyl-Proline; Tryptophanyl-Aspartyl-Aspartate; Tryptophanyl-Glutamyl-Leucine; Tryptophanyl-Glutamyl-Tyrosine; Tryptophanyl-Glycyl-Valine; Tryptophanyl-Histidyl-Methionine; Tryptophanyl-Methionyl-Arginine; Tryptophanyl-Phenylalanine; Tryptophanyl-Prolyl-Glycine; Tryptophanyl-Prolyl-Leucine; Tryptophanyl-Prolyl-Valine; Tryptophanyl-Seryl-Tyrosine; Tryptophanyl-Threonyl-Glutamate; Tryptophanyl-Threonyl-Isoleucine; Tryptophanyl-Threonyl-Tyrosine; Tryptophanyl-Valyl-Aspartate; Sphingomyelin (homo sapiens); L-Homocystine; Tyrosyl-Alanine; Tyrosyl-Alaninyl-Phenylalanine.
Boundary reactions, extracellular space, both ways: Tyrosyl-Arginyl-Glutamate; Tyrosyl-Aspartyl-Arginine; Tyrosyl-Cysteinyl-Glycine; Tyrosyl-Glutamate; Valyl-Leucyl-Phenylalanine; Valyl-Lysyl-Tyrosine; Valyl-Tryptophanyl-Phenylalanine; Valyl-Tryptophanyl-Valine; Valyl-Valine; Tryptophanyl-Glycyl-Aspartate; 2-Oxoglutarate; L-Asparagine; Cys Gly; CO2; Cytidine; Deoxyadenosine; Deoxycytidine; Deoxyguanosine; Deoxyuridine; Fumarate; Glycylphenylalanine; Glycylproline; H+; L-Isoleucine; L-Methionine; Sodium; Diphosphate; L-Proline; L-Serine; Sulfate; L-Valine; Guanine; 4-Hydroxybenzoate; 3-4-Dihydroxyphenylacetate; Propionate (n-C3:0); Lactose; Sucrose; Protoheme; Homovanillate; Core7 g; Core8 g; GlcNAc-alpha-1,4-Core 2; Menaquinone-10; Menaquinone-11; Menaquinone-9; De-Fuc form of PA6 (w/o peptide linkage); STn antigen g; Lipoamide; Phosphatidic acid (homo sapiens); Isobutyrylglycine; N-acetyl-L-cysteine; Succinic semialdehyde; 15(R)-HEPE; Ecgonine methyl ester; 12 hydroxy arachidonic acid; Squalene; D-Ornithine; Melatn c; 6hoxmelatn c; N-methylsalsolinol; Uroporphyrin I; N-Methylhistamine; 1 3 Diaminopropane; Methylamine; S-Adenosylmethioninamine; L-Xylulose; D-Xylulose; Sphingosine cytosol; Sphinganine; N1-Acetylspermidine; L-Alanine; L-Histidine; 1-alpha,25-Dihydroxyvitamin D3; D-Fructose 1,6-bisphosphate; Cocaine; ApoC1; ApoC2; ApoC3; ApoE; N-Acetyl-D-glucosamine; Citrate; Cytosine; Ethanolamine; Folate; Galactitol; 5-S-glutathionyl-L-DOPA; 5-S-Cysteinylglycine Dopa; 5-S-Cysteinyldopa; Ganglioside GM1 (homo sapiens); Ganglioside GM2 (homo sapiens); GM1b (homo sapiens); GD1b (homo sapiens); D-Glucarate; D-Glucuronate; Hypoxanthine; Maltose; Maltohexaose; Thiamin; L-Tryptophan; Uracil; Xanthine; D-Xylose; Mevalonate-Lactone; Tiglyl Glycine; 3-Hydroxy-Glutarate; Glutaconate; 3-Hydroxyisovaleric Acid; 3-Hydroxy-Sebacic Acid; 3-Hydoxy-Suberic Acid; 5-Hydroxyhexanoic Acid; 7-Hydroxy-Octanoate; Methyl-Succinate; Trans-Delta-2-Heptadecanoic Acid; 5,8,11,14,17-Eicosapentenoic Acid; 2-Oxoarginine; Androst-4-ene-3,17-dione; 16alpha-hydroxydehydroepiandrosterone; 2-Hydroxyestrone; 2-Hydroxyestradiol-17beta; 21-hydroxyallopregnanolone; 11-Deoxycorticosterone; Allopregnanolone; 17alpha-Hydroxyprogesterone; Cholesterol-ester-palm; 27-Hydroxycholesterol; Desmosterol; 3beta-cholesta-5,24-dien-3-ol; 9-cis-retinoate; 3,4-Dihydroxymandelate; Formyl-N-acetyl-5-methoxykynurenamine; Peroxynitrite; 5-HEPE; 5-hydroxyeicosapentaenoate; Homocysteine thiolactone; Gamma-L-Glutamyl-L-cysteine; Dopamine-4-O-Glucuronide; Dopamine-3-O-Glucuronide; 5-S-Cysteinyldopamine; Glucocerebroside (homo sapiens); GD1a (homo sapiens); 3,4-Dihydroxyphenylethanol; 12-HT or M-VI, 12-hydroxy tacrolimus; 13,31-O-Didesmethyl-tacrolimus; 1,4-Dihydroxy-midazolam; 15, 31-O-Didesmethyl-tacrolimus; 15-DMT or M-III, 15-O-desmethyl tacrolimus; 1-hydroxy S-ibuprofen; 1'-OH-midazolam-glucuronide; 1'-OH-midazolam; 2-hydroxy-atorvastatin-acid / ortho-hydroxy-atorvastatin acid; 2-hydroxy-atorvastatin-lactone / ortho-hydroxy-atorvastatin lactone; 2-hydroxy-atorvastatin-lactone-glucuronide.
Boundary reactions, extracellular space, both ways: 2-hydroxy-R-ibuprofen; 2-hydroxy-S-ibuprofen; 3'-alpha,5'beta-dihydroxy-pravastatin / 3'-alpha5'beta6'beta-trihydroxy pravastatin; 3-hydroxy S-ibuprofen; 3-hydroxy S-ibuprofen-glucuronide; Losartan-M4 (glucuronide derivative); Losartan-M5; Losartan-N2-glucuronide / Losartan-M7; 3-Dehydrochenodeoxychollyc acid; 7oxo-3alpha-hydroxy-5beta-cholan-24-oic acid; 3-dehydro-Deoxycholate; 7-Dehydrocholic acid; 7-Oxodeoxycholic acid; 7oxo-3alpha,12alpha-Dihydroxy-5beta-cholan-24-oic acid; Chenodeoxycholic acid-3glucuronide, CDCA-3G; Deoxycholic acid-24glucuronide, CDA-24G; Deoxycholic acid-3glucuronide, CDA-3G; Glycocholic acid 3-sulfate; Glycochenodeoxycholic acid 3-sulfate; Glycodeoxycholic acid 3-sulfate; Glycoursodeoxycholic acid 3-sulfate; Hyocholic acid-24glucuronide, HCA-24G; Hyocholic acid-6glucuronide, HCA-6G; Hyocholic acid; gamma-Muricholate; Isochenodeoxycholic acid; 3beta,7alpha,12alpha-Trihydroxy-5beta-cholanic acid; Lithocholic acid-24glucuronide, CDCA-24G; Lithocholic acid 3-sulfate; Taurochenodeoxycholic acid 3-sulfate; Ursocholic acid; 3alpha,7beta,12alpha-Trihydroxy-5beta-cholan-24-oic acid; 3alpha,7beta,12alpha-Trihydroxy-5beta-cholanic acid; 7beta-Hydroxyisocholic acid; 7-Epicholic acid; Ursodeoxycholic acid 3-sulfate; Midazolam; Midazolam-glucuronide; Methyl-hydroxy-gliclazide; N-desmethyl-rosuvastatin; Nifedipine; Lactone form of nifedipine; Nitropyridine metabolite of nifedipine; Hydroxy metabolite of nifedipine; Oxypurinol-1-riboside; Oxypurinol-7-riboside; Des-isoproylpropionic-acid-fluvastatin; Pitavastatin; Pitavastatin-lactone; Rosuvastatin; Rosuvastatin-5S-lactone; Sulphate-conjugate-3-methoxy-acetaminophen; Sulphate-conjugate of thiomethyl-acetaminophen; Taurine conjugate of S-ibuprofen; Trans-lactone-fluvastatin; Torasemide-M5; Thiomethyl-sulphoxide-acetaminophen-glucuronide; Thiomethyl-sulphoxide-acetaminophen-sulphate; D-Ribulose; D-Glucose 1,6-Bisphosphate; Hyodesoxycholic Acid; Glycodeoxycholic Acid; (Gal)4 (Glc)1 (GlcNAc)3 (LFuc)2 (Cer)1; V3(Neuac)2-Gb5Cer ((Gal)3 (GalNAc)1 (Glc)1 (Neu5Ac)2 (Cer)1); ((N-acetyl-D-glucosaminyl)5-(alpha-D-mannosyl)2-beta-D-mannosyl-diacetylchitobiosyl)-L-asparagine (protein); 4 hydroxy retinoic acid; 3'-S-hydroxy-pravastatin-tetranor; 3'-hydroxy-simvastatin-acid form; 3-alpha-iso-pravastatin; 4-beta-OH-gliclazide; 4-hydroxy-atorvastatin-lactone / para-hydroxy-atorvastatin lactone; 4-OH-midazolam; 5,6-epoxy-3-alpha-iso-pravastatin; 5-hydroxy-fluvastatin-glucuronide; 6-alpha-OH-gliclazide; 6-beta-OH-gliclazide; 6-beta-OH-gliclazide-glucuronide; 6'-beta-carboxy-simvastatin-acid form; 6'-beta-hydroxy-lovastatin lactone form; 6'-beta-hydroxy simvastatin acid; 6'-exomethylene-lovastatin-acid form; 6'-exomethylene-lovastatin lactone form; 6-hydroxy-fluvastatin-glucuronide; 7-beta-OH-gliclazide-glucuronide; Acetaminophen/paracetamol; Acetaminophen glucuronide; Allopurinol; AM1A4N (cyclosporine); AM1Ac (cyclosporine); AM1A (cyclosporine); AM1c9 (cyclosporine); AM1c (cyclosporine); AM4N9 (cyclosporine); Atorvastatin-lactone; S-carboxy ibuprofen; S-carboxy ibuprofen glucuronide; Carboxy-gliclazide; Cerivastatin-M1; Cerivastatin-M23; Cyclosporine-sulphate; Cysteine-conjugate-acetaminophen; Deoxy-fluvastatin-dinor; N-desisopropyl-fluvastatin; Des-isopropyl-dihydro-fluvastatin-tetranor; Ibuprofen-S; Losartan-N1-glucuronide; Losartan-M2; 2-Arachidonoylglycerol; Tags-Chylomicron-Pool; 1,2-Diacylglycerol-VLDL-Pool; 10Z-Heptadecenoic Acid; 11Z,14Z,17Z-Eicosatrienoic Acid; 13Z-Eicosenoic Acid; 13Z,16Z-Docosadienoic Acid; 10Z,13Z,16Z,19Z-Docosatetraenoic Acid; 10Z,13Z,16Z-Docosatriynoic Acid; 8Z,11Z-Eicosadienoic Acid; Nonadecanoic Acid; Tricosanoic Acid; Tridecanoic Acid; 17Z-Hexacosenoic Acid; Nefa-Blood-Pool-Out; Smcfa-Blood-Pool; Undecylic Acid; (Gal)1 (GalNAc)1 (GlcNAc)1 (Ser/Thr)1; Hnifedipine c; Maltopentaose; Maltotetraose; Adenosine-5'-Diphosphate-D-Mannose; CTP; DTMP; Flavin adenine dinucleotide oxidized; Formaldehyde; D-Glucose 1-phosphate; 4-nitrophenyl phosphate(2-); Lactose-6P; Galactosylglycerol; Uroporphyrinogen I(8-); Coproporphyrinogen I; Gamma-Glutamyl-3-aminopropiononitrile; GM1-pool; ITP; 5-Phospho-alpha-D-ribose 1-diphosphate; Pyridoxal 5'-phosphate; 5-Hydroxyindoleacetate; N-Carbamoyl-beta-alanine; Choline phosphate; N,N-Dimethylglycine; Ethanolamine phosphate; Sn-Glycero-3-phosphocholine; Guanidinoacetate; L-Homocysteine; 4-Hydroxy-2-quinolinecarboxylic acid; L 2 Aminoadipate; Phosphoenolpyruvate; Xanthosine; UDP-D-glucuronate; 3 Hydroxy L kynurenine; Nicotinate D-ribonucleotide.
Boundary reactions, extracellular space, both ways: Orotidine 5'-phosphate; Alanyl-Asparaginyl-Leucine; Alanyl-Lysine-Threonine; Arginyl-Arginyl-Metheonine; Arginyl-Cystinyl-Serine; Arginyl-Glutamyl-Glutamate; Arginyl-Histidyl-Threonine; Arginyl-Leucyl-Phenylalanine; Arginyl-Lysyl-Aspartate; Arginyl-Seryl-Serine; Asparaginyl-Methionyl-Proline; Asparaginyl-Tyrosyl-Glycine; Asparaginyl-Tyrosyl-Phenylalanine; Asparaginyl-Alanyl-Arginine; Aspartyl-Asparaginyl-Glutamate; Aspartyl-Glutamyl-Tryptophan; Aspartyl-Histidyl-Proline; Aspartyl-Lysyl-Glutamate; Aspartyl-Lysyl-Histidine; Aspartyl-Methionyl-Aspartate; Aspartyl-Prolyl-Lysine; Cystyl-Asparaginyl-Methionine; Cystyl-Aspartyl-Phenylalanine; Cystyl-Cysteine; Cystyl-Glutaminyl-Methionine; Cystyl-Glutamyl-Histidine; Cystyl-Glutamyl-Tryptophan; Cystyl-Leucyl-Threonine; Glutaminyl-Histidyl-Histidine; Glutaminyl-Lysyl-Lysine; Glutaminyl-Lysyl-Tryptophan; Glutaminyl-Tryptophanyl-Glutamate; Glutaminyl-Tyrosyl-Leucine; Glutamyl-Glutamate; Glutamyl-Isoleucyl-Lysine; Glutamyl-Leucine; Glutamyl-Methionine; Glutamyl-Methioninyl-Histidine; Glutamyl-Threonine; Glycyl-Histidyl-Lysine; Glycyl-Tyrosyl-Lysine; Histidyl-Arginyl-Cysteine; 3alpha,7alpha,26-Trihydroxy-5beta-cholestane; 7alpha,12alpha-Dihydroxycholest-4-en-3-one; 7-Ketolithocholate; 2-Oxobutanoate; D-Gluconate; Phenylpyruvate; 2-Hydroxyphenylacetate; Glyoxylate; 2-methylbutyrylglycine; N-Acetyl-Tyrosine; Succinylacetone; N-Acetylvanilalanine; 2-Hydroxy-3-Methyl-Valerate; 3-Hydroxy-3-Methyl-Glutarate; Propionyl-Glycine; D-Sorbitol; Lovastatin-hydroxyacid form; Pitavastatin-M13.

Subsystem: Extracellular exchange